Organism: Mus musculus
Source: miRTarBase
Content: experimentally tested microRNA to target interactions; genes are those of the organism named

Weak evidence from HITS-CLIP聽, PMID 24038734 (1):
Map1b

microRNA: hsa-miR-302b-3p
